Pathway figure: Action of Mesenchymal Stem Cell-Derived Exosomes in the Intervertebral Disc Degeneration Treatment and Bone Repair and Regeneration
Paper: Mechanism of Action of Mesenchymal Stem Cell-Derived Exosomes in the Intervertebral Disc Degeneration Treatment and Bone Repair and Regeneration. Weishi Liang, et al. Front Cell Dev Biol. 2021;9:833840. PMC8795890, F3
Text mining of the figure suggests these Homo sapiens genes: CTNNB1, IGFBP3, MSC, MTOR, NOTCH1, DLL4, IL18, SOX9, MALAT1, SATB2, DKK1, MIR1263
Text mining of the figure suggests these Mus musculus genes: Ctnnb1, Igfbp3, Msc, Mtor, Notch1, Dll4, Il18, mc, Sox9, Myc, Malat1, Satb2, Dkk1

Caption: Potential mechanisms of MSC-Exos for promoting bone repair and regeneration. (A) Promoting osteogenic differentiation. MSC-Exos can activate the PI3K/Akt signaling pathway to promote osteogenic differentiation and proliferation of BMSCs. The Wnt/β-catenin signaling pathway activated by MSC-Exos with increased expression of β-catenin and Wnt3a can promote osteoblast proliferation and differentiation. Exosomes enriched with miR-375 inhibit the IGFBP3 expression to promote osteogenic differentiation of hBMSCs. (B) Promoting angiogenesis. BMSC-Exos activates the Akt/mTOR pathway to stimulate angiogenesis and further promotes bone regeneration. Exosomal miR-21 can upregulate the NOTCH1/DLL4 pathway and promote angiogenesis. (C) Immunoregulation. MSC-Exos can decrease the gene expression of IL-1β, IL-6, TNF-α, and iNOS in the inflammatory macrophages. (D) Inducing chondrogenesis. MSC-Exos increase the protein and mRNA expression of collagen II and SOX9 to improve cartilage regeneration. MSC-Exos can promote the macrophage’s polarization toward the M2 phenotype and further inhibit the inflammatory response to benefit chondrogenesis. BMSC-Exo treatment can decrease the c-MYC expression level, which indicates the chondrocyte’s maturation. (E) Improving osteoporosis. MALAT1 contained in BMC-Exos promotes alkaline phosphatase activity of osteoblasts and mineralizes nodules by increasing SATB2 expression. Activating MAPK signaling and increasing the P-p38 and P-JNK expression by MSC-Exos can promote osteoblast differentiation. BMSC-Exos enriched with miR-196a can inhibit Dkk1 expression to activate the Wnt/β-catenin pathway, thereby improving osteoporosis. Exosomes derived from human umbilical cord MSCs can inhibit BMSC apoptosis through the miR-1263/Mob1/Hippo signaling pathway to improve osteoporosis.
